Actions of three mainly immunotherapies: vaccines, immune checkpoint inhibitors, and cell therapy
Nanocarrier-based immunotherapy for viral diseases. Dan Liu, et al. Int J Pharm X. 2025 Dec;10(NA). PMC12538933, F1

Mechanisms of actions of three mainly immunotherapies: vaccines, immune checkpoint inhibitors, and cell therapy. The mechanism of vaccine action is that after vaccines containing antigen enters into the body, B cells recognize the antigen, differentiate into plasma cells, and produce specific antibodies, who neutralize the pathogen and prevent it from invading the cell. The mechanism of immune checkpoint inhibitor action is to block inhibitory signals or pathway and enhance T-cell activation and proliferation. The mechanism of action of T-cell therapy is to modify the patient's or donor's T-cells in vitro so that they can specifically recognize the antigen after being infused back and kill the target cells or regulate the immune microenvironment through the secretion of cytokines

Automatic matches of the figure's words to Homo sapiens gene names (unchecked): PDCD1, RPL17, CD274, CTLA4, CD86, CD80, CASR, CXADR, PRKAR1A, SPG7, NR1I3, TRIM13, CXADRP1
